# KLRB1
Organism: Homo sapiens

Complexes listed under this subunit:
1. KLRB1 x2 [PDB; PDB:5mgs, PDB:5mgr]